a (3R)-3-hydroxytetracosanoyl-[acp domain within a fatty acid synthase] (cpd48915) in ModelSEED biochemistry

formula C38H72N3O10PR2S, charge 0; SMILES *[NH2+][C@@H](COP(=O)([O-])OCC(C)(C)[C@@H](O)C(=O)NCCC(=O)NCCSC(=O)C[C@H](O)CCCCCCCCCCCCCCCCCCCCC)C(*)=O

Synonyms: a (3R)-3-hydroxylignoceroyl-[acp domain within a fatty acid synthase]

MetaCyc R-3-hydroxylignoceroyl-TYPE-I-FAS-ACPs

Consumed in:
- a (3R)-3-hydroxytetracosanoyl-[acp domain within a fatty acid synthase] <=> H2O + a (2E)-tetracos-2-enoyl-[acp domain within a fatty acid synthase] (rxn57696)
- NADP + a (3R)-3-hydroxytetracosanoyl-[acp domain within a fatty acid synthase] <=> NADPH + H+ + a 3-oxotetracosanoyl-[acp domain within a fatty acid synthase] (rxn58033)